GCM2 (GCM transcription factor 2)
Homo sapiens, CollecTRI2

Regulator class: DNA-binding transcription factor
Content: signed links from curated resources and from text mining of abstracts (ExTRI2); counts in brackets are statements of an increase or a decrease

Activated targets (4):
- CASR (calcium sensing receptor): ExTRI2, TRRUST, SIGNOR (11 up, 1 down); PMID 18712808, 19257819, 27679579, 32517664, 17382312, 30677043
- PTH (parathyroid hormone): ExTRI2, TRRUST, SIGNOR, DoRothEA_A (13 up, 3 down); PMID 20558332, 25917456, 21713993, 35038313, 15657585, 19952463, 17382312, 30677043 and 3 more
- MAFB (MAF bZIP transcription factor B): ExTRI2; PMID 21713993
- VDR (vitamin D receptor): ExTRI2; PMID 19257819

Repressed targets (1):
- FGF23 (fibroblast growth factor 23): ExTRI2 (1 up, 1 down); PMID 24140714, 16597685

Targets with no sign in the literature, given a positive sign by the database's default rules (1):
- HES5 (hes family bHLH transcription factor 5): ExTRI2; PMID 21765423
